Rabl6 (MGI:MGI:2442633)
GO-CAM causal activity model. Organism: Mus musculus.

Annotated activities:
- Rabl6 has GTP binding [sequence orthology: PMID 17962191]
Other statements:
- Rabl6 (located in cytoplasm) [sequence orthology: PMID 17962191]
- Rabl6 (located in nucleus) [sequence orthology: PMID 17962191]